secretin
Type: peptide

Targets:
1. PAC1 receptor [Adcyap1r1] (agonist; pIC50 4.5; rat; PMID 9437714)
2. secretin receptor [Sctr] (agonist; pIC50 9.0; rat; PMID 9437714)
3. secretin receptor [Sctr] (agonist, full agonist; pKi 8.0-9.0; rat; PMID 1646711)
4. VPAC1 receptor [VIPR1] (agonist; pKi 5.0; human; PMID 8791009)
5. VPAC1 receptor [VIPR1] (agonist; pIC50 5.8; human; PMID 9437714)
6. VPAC1 receptor [VIPR1] (agonist; pIC50 5.8; human; PMID 9928018)
7. VPAC1 receptor [Vipr1] (agonist; pIC50 6.5; rat; PMID 9928018)
8. VPAC1 receptor [Vipr1] (agonist; pIC50 6.5; rat; PMID 9437714)
9. VPAC2 receptor [VIPR2] (agonist; pIC50 5.3; human; PMID 9928018)
10. VPAC2 receptor [VIPR2] (agonist; pIC50 5.3; human; PMID 9437714)
11. VPAC2 receptor [Vipr2] (agonist; pIC50 4.5; rat; PMID 9928018)
12. VPAC2 receptor [Vipr2] (agonist; pIC50 4.5; rat; PMID 9437714)